MNXR165875: 3-oxoacyl-[acyl-carrier-protein] reductase

Reaction: a 3-oxoacyl-[ACP] (MNXM1091332) + NADPH (MNXM738702) = a (3R)-hydroxyacyl-[ACP] (MNXM1091346) + NADP(+) (MNXM5)
Not balanced or not checked.
Compounds:
- a 3-oxoacyl-[ACP] (MNXM1091332; rheaG:9916)
- NADPH (MNXM738702; chebi:57783), C21H26N7O17P3, charge -4, SMILES NC(=O)C1=CN([C@@H]2O[C@H](COP(=O)([O-])OP(=O)([O-])OC[C@H]3O[C@@H](N4C=NC5=C4N=CN=C5N)[C@H](OP(=O)([O-])[O-])[C@@H]3O)[C@@H](O)[C@H]2O)C=CC1
- a (3R)-hydroxyacyl-[ACP] (MNXM1091346; rheaG:9945)
- NADP(+) (MNXM5; chebi:58349), C21H25N7O17P3, charge -3, SMILES NC(=O)C1=CC=C[N+]([C@@H]2O[C@H](COP(=O)([O-])OP(=O)([O-])OC[C@H]3O[C@@H](N4C=NC5=C4N=CN=C5N)[C@H](OP(=O)([O-])[O-])[C@@H]3O)[C@@H](O)[C@H]2O)=C1
EC numbers: 1.1.1.100 (3-oxoacyl-[acyl-carrier-protein] reductase)

The same reaction in each source database:
- Rhea 17397: a (3R)-hydroxyacyl-[ACP] + NADP(+) = a 3-oxoacyl-[ACP] + NADPH + H(+)
